Caption: Metabolism of retinoids (A) and isoprenoids (B). (A) all-trans-Retinol, 13-cis-retinol, and 9-cis-retinol are oxidized to the corresponding retinoic acids through retinals by alcohol dehydrogenases (ADH) and aldehyde dehydrogenases (ALDH). Retinoic acids regulate cell function including differentiation through binding to retinoic acid receptor (RAR) and retinoid X receptor (RXR). AKR1B10 effectively reduces retinals into retinols, and is considered to promote cell proliferation by inhibiting the retinoic acid formation. (B) Farnesyl pyrophosphate, an isoprenoid intermediate of the mevalonate pathway, is converted by its dephosphorylation into farnesol, which is further oxidized into farnesal and farnesoic acid by ADH and ALDH. Geranylgeranyl pyrophosphate is similarly metabolized. The two isoprenyl pyrophosphates are used in the prenylation of small G-proteins such as Ras, leading to activation of MAP kinase cascade and resultant increase in proliferation potential of cells. AKR1B10 efficiently reduces farnesal and geranylgeranial to farnesol and geranylgeraniol, respectively, which are phosphorylated into the isoprenyl pyrophosphates. Up-regulation of AKR1B10 in carcinomas and chemoresistant cancer cells may increase the cellular levels of the two isoprenyl alcohols by reducing back their aldehyde metabolites, and then promote proliferation of the cell.
Paper: Aldo–Keto Reductase 1B10 and Its Role in Proliferation Capacity of Drug-Resistant Cancers. Toshiyuki Matsunaga, et al. Front Pharmacol. 2012;3:5. PMC3269042, Figure 1
Pathway figure: Metabolism of retinoids (A) and isoprenoids (B)
